Reaction: AM1A4N (cyclosporine) (MNXM744605) [side 1] = AM1A4N (cyclosporine) (MNXM744605) [side 2]
Mass and charge balanced. Transport between compartments.
Compounds:
- AM1A4N (cyclosporine) (MNXM744605; biggM:am1a4ncs), C61H106N11O14, charge -1, SMILES CCC1N=C(O)C(C(O)C(C)CC=CC(=O)O)N(C)C(=O)C(C(C)C)N(C)C(=O)C(CC(C)C)N(C)C(=O)C(CC(C)C)N(C)C(=O)C(C)N=C(O)C(C)N=C(O)C(CC(C)C)N(C)C(=O)C(C(C)C)N=C(O)C(CC(C)C)N=C([O-])CN(C)C1=O

The same reaction in each source database:
- BiGG: AM1A4N (cyclosporine) [model boundary] = AM1A4N (cyclosporine) [extracellular]

Names: Exchange reaction for AM1A4N-cyclosporine in bile

Source identifiers: BiGG EX_am1a4ncs_e
MetaNetX MNXR156678
